Complex: NADPH oxidase
Species: Homo sapiens
Database: CORUM
Description: NADPH oxidase is assembled from a membrane-spanning flavocytochrome b 558, composed of Nox2 (also called gp91phox) and p22phox and four cytosolic factors (p47phox, p67phox, p40phox, and Rac)
Functions: NADPH oxidase complex
Cell line: endothelial cells
Purification: coimmunoprecipitation; fluorescence microscopy
Reference: PMID 11893732

Subunits (6):
- CYBA (cytochrome b-245 alpha chain): Cytochrome b-245 light chain
- NCF2 (neutrophil cytosolic factor 2): Neutrophil cytosol factor 2
- NCF4 (neutrophil cytosolic factor 4): Neutrophil cytosol factor 4
- NCF1 (neutrophil cytosolic factor 1): Neutrophil cytosol factor 1
- RAC1 (Rac family small GTPase 1): Ras-related C3 botulinum toxin substrate 1
- CYBB (cytochrome b-245 beta chain): Cytochrome b-245 heavy chain
